Kinetic measurements of one enzymatic reaction
Sus scrofa: carboxylesterase (EC 3.1.1.1), Q29550. Source: Nucleoside ester prodrug substrate specificity of liver carboxylesterase (PMID 16223870).
  forward direction; tissue liver; pH 7.4, 37 °C; kcat 0.5333 ± 0.01833 s^-1, kcat/Km(3'-L-Phenylalanyl-floxuridine) 715 M^-1 s^-1, concentration(unknown compound) 0.044 mg/ml, concentration(3'-L-Phenylalanyl-floxuridine) 7.8e-05 to 0.005 M, Vmax 2.583e-05 ± 1e-06 mol s^-1 g^-1, Km(3'-L-Phenylalanyl-floxuridine) 0.00074 ± 0.0001 M

Reaction: H2O + 3'-L-Phenylalanyl-floxuridine <-> L-Phenylalanine + 5-Fluorodeoxyuridine (SABIO-RK)